KRT86
Organism: Homo sapiens
Identifier: O43790
Protein name: Keratin, type II cuticular Hb6

Regulation collected from pathway and interaction resources:
1. Binding partners, no direction known: KRT15 [HuRI, IntAct; PMID 25416956, 31515488, 32296183]; KRT39 [HuRI, IntAct; PMID 32296183]

Intercellular roles and location: ecm, extracellular, intracellular